Category: Glioblastomas
Organism: Homo sapiens
Source: UniProt tissue, tissue

Members (12):
ADGRB1, FAP, MLDHR, MMP24, MMP25, PHF3, SLITRK1, SLITRK2, SLITRK3, SLITRK4, TIGAR, TNN